Single‐cell profiling screen identifies microtubule‐dependent reduction of variability in signaling
Single‐cell profiling screen identifies microtubule‐dependent reduction of variability in signaling. C Gustavo Pesce, et al. Mol Syst Biol. 2018 Apr;14(4):e7390. PMC5884679, Figure 9

Our work suggests that disruption of microtubule plus‐end function near the signaling site by perturbations such as the Δbim1 mutation causes variability in Ste5 recruitment or Fus3 signaling. Figure shows stimulatory reactions at the signaling site by which irregularities in Ste5 recruitment or Fus3 signaling could be amplified. (1) Fus3 is phosphorylated and activated due to the operation of the PRS. Some phosphorylated Fus3 binds to the Gpa1 subunit of the dissociated G‐protein. (2) Gpa1‐bound Fus3 activates a protein, Bni1, which nucleates formation of actin cables. (3) Additional proteins involved in signaling, cell polarization, and cell fusion, including Cdc42 and Fus2 (Paterson et al, , not shown) are then trafficked to the membrane as cargo carried along the actin cables. Activated Cdc42 stimulates its own activation (Kozubowski et al, ; Johnson et al, ). (4) Microtubule plus ends are captured by Kar3/Cik1 associated with Gpa1 (not shown) and Kar9/Bim1‐complexed plus ends can be walked down the actin cables to the signaling site by motor proteins including Myo2 (not shown). Microtubules, actin cables, and cargo proteins are larger than the approximate scale used here would suggest. and describe additional stimulatory reactions and positive feedbacks that might contribute to irregular signaling at the site.

Candidate Homo sapiens genes, from OCR of the figure and alias matching: CDC42, STK24, FAR1
